Terbutaline
Bos taurus, Comparative Toxicogenomics Database, MeSH D013726

Terbutaline binds to protein:
- ALB (PMID 14623603)

Interactions in context:
- [LPO protein co-treated with Hydrogen Peroxide] results in increased oxidation of Terbutaline (PMID 19462961)
